# ArsA ATPase (ArsA) Superfamily (Transporter Classification Database)

Includes ATPases in the following TC families: 2.A.59 (2.A.59.1.5 and 2.A.59.1.6 only), 3.A.4, 3.A.19 and 3.A.21. Castillo, R. and M.H. Saier. (2010). Functional Promiscuity of Homologues of the Bacterial ArsA ATPases. Int J Microbiol 2010: 187373. The ATPases of the ABC superfamily (TC# 3.A.1) may also be distantly related.
3.A.1 - The ATP-binding Cassette (ABC) Superfamily
3.A.19 - The Guided Entry of Tail Anchored Protein (GET) Family
3.A.21 - The C-terminal Tail-Anchored Membrane Protein Biogenesis/ Insertion Complex (TAMP-B) Family